A lipid-related gene of Caenorhabditis elegans (LIPID MAPS Proteome Database).

Catalytic Activity: (R)-mevalonate + CoA + 2 NADP(+) = (S)-3- hydroxy-3-methylglutaryl-CoA + 2 NADPH.
Pathway: Metabolic intermediate biosynthesis; (R)-mevalonate biosynthesis; (R)-mevalonate from acetyl-CoA: step 3/3.
Similarity: Belongs to the HMG-CoA reductase family.
Subcellular Location: Endoplasmic reticulum membrane; Multi-pass membrane protein.
GO function: hydroxymethylglutaryl-CoA reductase (NADPH) activity (IEA); NADP binding (IEA)
GO process: coenzyme A metabolic process (IEA); isoprenoid biosynthetic process (IEA)
GO component: integral component of membrane (IEA)
Domains: Hydroxymethylglutaryl-CoA reductase, N-terminal; Hydroxymethylglutaryl-CoA reductase, class I/II; Hydroxymethylglutaryl-CoA reductase, class I/II, NAD/NADP-binding domain; Hydroxymethylglutaryl-CoA reductase, class I/II, catalytic domain; Hydroxymethylglutaryl-CoA reductase, class I/II, conserved site; Hydroxymethylglutaryl-CoA reductase, class I/II, substrate-binding domain; Hydroxymethylglutaryl-CoA reductase, eukaryotic/arcaheal type

This is hmgr-1, Protein HMGR-1 (Caenorhabditis elegans).